MNXR143927: acid phosphatase

Reaction: 2'-deoxyguanosine 3'-monophosphate + H2O = 2 H(+) + 2'-deoxyguanosine + phosphate
Mass and charge balanced.
EC numbers: 3.1.3.2 (acid phosphatase); 3.1.3.31 (Deleted entry); 3.1.3.34 (deoxynucleotide 3'-phosphatase)

The same reaction in each source database:
- MetaCyc RXN-14525: 2'-deoxyguanosine 3'-monophosphate + H2O => 2'-deoxyguanosine + phosphate
- SABIO-RK 8204: H2O + 2'-Deoxyguanosine 3'-phosphate = Phosphate + Deoxyguanosine
- ModelSEED rxn44660: H2O + 2'-Deoxyguanosine 3'-(dihydrogen phosphate) = Phosphate + Deoxyguanosine
